MNXR121055: reaction in the MetaNetX namespace

Reaction: a [protein]-L-lysine-N-2-(4,5-dihydro-4-methyl-1H-imidazol-4,5-diol) (MNXM164447) = a [protein]-L-lysine-N-2-(4,5-dihydro-4-methyl-1H-imidazol-5-one) (MNXM166771) + H2O (WATER)
Mass and charge balanced.
Compounds:
- a [protein]-L-lysine-N-2-(4,5-dihydro-4-methyl-1H-imidazol-4,5-diol) (MNXM164447; metacycM:Protein-Arginine-Imidazolidine), C9H16N4O3*2, charge 0, SMILES [*]N[C@@H](CCCNC1=NC(C)(O)C(O)N1)C([*])=O
- a [protein]-L-lysine-N-2-(4,5-dihydro-4-methyl-1H-imidazol-5-one) (MNXM166771; metacycM:Protein-Arginine-MGH1), C9H14N4O2*2, charge 0, SMILES [*]N[C@@H](CCCNC1=NC(C)C(=O)N1)C([*])=O
- H2O (WATER; mnx:WATER), H2O, charge 0, SMILES [H]O[H]

The same reaction in each source database:
- MetaCyc RXN-17636: a [protein]-L-lysine-N-2-(4,5-dihydro-4-methyl-1H-imidazol-4,5-diol) => a [protein]-L-lysine-N-2-(4,5-dihydro-4-methyl-1H-imidazol-5-one) + H2O
- ModelSEED rxn47770: Protein-Arginine-Imidazolidine = H2O + Protein-Arginine-MGH1
